Causal activity model. Organism: Mus musculus.

1. serine-type endopeptidase activity, enabled by Mbtps1 [GO_REF:0000096, MGI:MGI:4834177]
   input: Creb3l1
   occurs in: endoplasmic reticulum membrane (part of astrocyte)
   part of: membrane protein intracellular domain proteolysis (part of mitotic G2 DNA damage checkpoint signaling) [PMID 16417584]
   directly positively regulates (+) step 4 (Creb3l1 DNA-binding transcription activator activity, RNA polymerase II-specific) [GO_REF:0000096, MGI:MGI:4834177]

2. metalloendopeptidase activity, enabled by Mbtps2 [GO_REF:0000096, MGI:MGI:4834177]
   input: Creb3l1 [PMID 37178686]
   occurs in: Golgi membrane (part of astrocyte)
   part of: membrane protein intracellular domain proteolysis (part of mitotic G2 DNA damage checkpoint signaling) [GO_REF:0000096, MGI:MGI:4834177]
   directly positively regulates (+) step 4 (Creb3l1 DNA-binding transcription activator activity, RNA polymerase II-specific) [GO_REF:0000033]

3. protein serine/threonine kinase activity, enabled by Atm [GO_REF:0000096, MGI:MGI:4834177]
   occurs in: nucleus (part of astrocyte) [MGI:MGI:6272426, PMID 29955025]
   part of: mitotic G2 DNA damage checkpoint signaling [PMID 24550317]
   is causally upstream of, positive effect (+) step 4 (Creb3l1 DNA-binding transcription activator activity, RNA polymerase II-specific) [GO_REF:0000033]

4. DNA-binding transcription activator activity, RNA polymerase II-specific, enabled by Creb3l1 [PMID 37178686]
   input: Cdkn1a [PMID 37178686]
   occurs in: nucleus (part of astrocyte) [PMID 37178686]
   part of: mitotic G2 DNA damage checkpoint signaling [PMID 37178686]
   indirectly positively regulates (+) step 5 (Cdkn1a cyclin-dependent protein serine/threonine kinase inhibitor activity) [PMID 37178686]

5. cyclin-dependent protein serine/threonine kinase inhibitor activity, enabled by Cdkn1a [PMID 12130539]
   occurs in: nucleus (part of astrocyte) [PMID 12970760]
   part of: mitotic G2 DNA damage checkpoint signaling [GO_REF:0000096, MGI:MGI:4834177]

Gene products: Atm, Cdkn1a, Creb3l1, Mbtps1, Mbtps2

Model: Cell type specific, p53-independent mitotic G2 DNA damage checkpoint signaling mediated by CREB3L1 in astrocytes. (Mouse)